Organism: Homo sapiens
Category: Metabolic

Compounds and other labels in the diagram:
α-D-Glucose 1,6-bisphosphate

Pathway: Gluc27122 (PW124111)